Signalling family: Signaling by Cathepsin
Organism: Homo sapiens
Source: CellPhoneDB v5

Ligand -> receptor pairs (+ joins subunits):
CTSG -> FPR1 (ligand-receptor)
CTSG -> F2RL3 (ligand-receptor)

Ligand-side genes: CTSG (Cathepsin G)
Receptor genes: F2RL3 (Proteinase-activated receptor 4); FPR1 (N-formyl peptide receptor 1)